Ligand: MC2050
Type: synthetic organic

Targets:
- poly(ADP-ribose) polymerase 1 [PARP1] (inhibitor, inhibition, selective; pIC50 8.0; human)
- poly(ADP-ribose) polymerase 1 [PARP1] (inhibitor, inhibition, selective; pIC50 6.9; human; PMID 21365766)
- poly(ADP-ribose) polymerase 2 [PARP2] (inhibitor, inhibition; pIC50 6.3; human)
- poly(ADP-ribose) polymerase 2 [PARP2] (inhibitor, inhibition; pIC50 5.7; human; PMID 21365766)
- tankyrase [TNKS] (inhibitor, inhibition; pIC50 6.7; human)
- tankyrase 2 [TNKS2] (inhibitor, inhibition; pIC50 6.7; human)